The signaling pathways in LF by lncRNAs
Regulatory long non-coding RNAs of hepatic stellate cells in liver fibrosis (Review). Zhengjie Wu, et al. Exp Ther Med. 2021 Apr;21(4):351. PMC7903415, F1

Regulation of the signaling pathways in LF by lncRNAs. In response to LF, the expression of a cohort of lncRNAs is modulated. lncRNAs are implicated in the process of LF by targeting components of the signaling pathway. Normal arrows represent aggravation of LF. T-bar arrows represent alleviation of LF. LF, liver fibrosis; HOTTIP, HOXA distal transcript antisense RNA; lincRNA-p21, long intergenic non-coding RNA-p21; lnc/lncRNA, long non-coding RNA; lnc-LFAR1, LF-associated lncRNA1; lncRNA-ATB, lncRNA-activated by TGF-β; NEAT1, nuclear paraspeckle assembly transcript 1; MEG3, maternally expressed gene 3; PVT1, plasmacytoma variant translocation 1; SNHG7, small nuclear RNA host gene 7; TGF-β, transforming growth factor-β; TUG1, taurine upregulated gene 1.

Text mining of the figure suggests these Homo sapiens genes: LNCRNA-ATB, HOTTIP, H19, PVT1, MEG3, SNHG7, CTNNB1
